# Oxyphenonium bromide (INN)
KEGG drug D06877
Also called: Antrenyl (TN)

[Properties]
  Formula: C21H34NO3. Br
  Exact mass: 427.1722
  Mol weight: 428.4036

[Efficacy]
  Antispasmodic, Anti-ulcerative, Parasympatholytic

[Targets]
  CHRM1

[Pathways of the targets]
  Calcium signaling pathway (hsa04020)
  cAMP signaling pathway (hsa04024)
  Neuroactive ligand-receptor interaction (hsa04080)
  Cholinergic synapse (hsa04725)

[Classification]
  Anatomical Therapeutic Chemical (ATC) classification > A ALIMENTARY TRACT AND METABOLISM > A03 DRUGS FOR FUNCTIONAL GASTROINTESTINAL DISORDERS > A03A DRUGS FOR FUNCTIONAL GASTROINTESTINAL DISORDERS > A03AB Synthetic anticholinergics, quaternary ammonium compounds > A03AB03 Oxyphenonium
  Target-based classification of drugs > G Protein-coupled receptors > Rhodopsin family > Acetylcholine (muscarinic) > CHRM1

[Comment]
  ATC code: A03AB03

[Cross-references]
  CAS: 50-10-2
  PubChem: 49661777
  ChEMBL: CHEMBL1200906
  DrugBank: DB00219
  LigandBox: D06877
  NIKKAJI: J231.454A
